Glucosidase 2 subunit beta (gene PRKCSH, UniProt P14314, HMDBP01163, locus 19p13.2); also called 80K-H protein, Glucosidase II subunit beta, PKCSH, Protein kinase C substrate 60.1 kDa protein heavy chain

Organism: Homo sapiens
Type: enzyme
Location: Endoplasmic reticulum (Potential)
General function: Involved in calcium ion binding
Specific function: Regulatory subunit of glucosidase II
Domains: PRKCSH (PF07915)

Associated metabolites:
Cellobiose (PMID 18752931)

Gene Ontology:
Function: binding; protein binding

References:
PMID 15489334, PMID 12665801, PMID 10929008, PMID 2793184, PMID 9043864, PMID 12529853, PMID 12577059